MNXR206992: reaction in the MetaNetX namespace

Reaction: trimethylamine (MNXM1094294) + a 2-demethylmenaquinone (MNXM739528) + H2O (WATER) = 2-demethylmenaquinol-8 (MNXM558) + trimethylamine N-oxide (MNXM736072)
Not balanced or not checked.
Compounds:
- trimethylamine (MNXM1094294; chebi:58389), C3H10N, charge 1, SMILES C[NH+](C)C
- a 2-demethylmenaquinone (MNXM739528; chebi:28192), C15H14O2, charge 0, SMILES CC(C)=CCC1=CC(=O)C2=CC=CC=C2C1=O
- H2O (WATER; mnx:WATER), H2O, charge 0, SMILES [H]O[H]
- 2-demethylmenaquinol-8 (MNXM558; chebi:61873), C50H72O2, charge 0, SMILES CC(C)=CCC/C(C)=C/CC/C(C)=C/CC/C(C)=C/CC/C(C)=C/CC/C(C)=C/CC/C(C)=C/CC/C(C)=C/CC1=CC(O)=C2C=CC=CC2=C1O
- trimethylamine N-oxide (MNXM736072; chebi:15724), C3H9NO, charge 0, SMILES C[N+](C)(C)[O-]

The same reaction in each source database:
- VMH TMAOR2: h + 2-Demethylmenaquinol 8 + Trimethylamine N-oxide => Water + 2-Demethylmenaquinone 8 + trimethylamine
